SynGO synapse annotation of Glra1
Organism: Rattus norvegicus
Type: Gene Ontology causal activity model
Rationale: Glycine Alpha 1 subunit, detected presynaptically in Calyx with immuno EM. 8/9/2017 Pim - Based on the known transmembrane topology of the protein, the "integral component of ... membrane" term was chosen. Experimental description: For immunoelectron microscopy, deeply anesthetized adult male Wistar rats (n

Annotated activities:
1. activity of Glra1 [PMID 23175852]
   occurs in: presynaptic membrane (part of calyx of Held) [PMID 23175852]

Gene products: Glra1